MNXR143364: Sink band(c)

Reaction: Band membrane protein (universal, erythrocyte -> 2.1,3,4.1) [side 1] = Band membrane protein (universal, erythrocyte -> 2.1,3,4.1) [side 2]
Mass and charge balanced. Transport between compartments.
Compounds:
- Band membrane protein (universal, erythrocyte -> 2.1,3,4.1) (MNXM148099; biggM:band)

The same reaction in each source database:
- BiGG SK_band_c (Sink band(c)): Band membrane protein (universal, erythrocyte -> 2.1,3,4.1) [model boundary] = Band membrane protein (universal, erythrocyte -> 2.1,3,4.1) [cytosol]
